Centriolar satellite;Nucleoplasm
Organism: Homo sapiens
Source: HPA subcellular, main location

Members (4):
- CENPU, CEP68, KEAP1, RIMKLB